Pathway figure: Beyond Beta-catenin: prospects for a larger catenin network in the nucleus
Paper: Beyond β-catenin: prospects for a larger catenin network in the nucleus. Pierre D. McCrea, et al. Nat Rev Mol Cell Biol. ;17(1):55-64. PMC4845654, Figure 4
Text mining of the figure suggests these Homo sapiens genes: LRP5, LRP6, CTNNB1, APC, GSK3B, GLIS2, REST

Caption: a | Analogous to the case for β-catenin, p120 catenin isoform 1 is stabilized in response to WNT signalling. This enables the signalling pool of p120 catenin isoform 1 to increase and relieve Kaiso-mediated repression, thereby activating transcription. Alternative, shorter p120 catenin isoforms (that is, isoforms 2–4; see ) may also relieve Kaiso-mediated repression, but they are not as sensitive to canonical WNT regulation. A number of genes seem to be co-regulated by β-catenin–T cell factor (TCF) and p120 catenin–Kaiso. An alternative model of p120 catenin function in regulating Kaiso and TCF-mediated gene expression is referenced in the text. b | p120 catenin can be released into the cytoplasm by E-cadherin loss or E-cadherin downregulation, or via changes in cadherin or p120 catenin phosphorylation states. Nuclear p120 displaces the RE1-silencing transcription factor (REST)–CoREST repressive complex from REST target genes to activate transcription (pathway labelled 1 in the scheme). Additionally, GLIS2 enhances nuclear entry of p120 catenin, which in turn enhances the cleavage of GLIS2 within its DNA-binding zinc-finger domain by an unknown mechanism. This may reduce GLIS2 repressor function, resulting in gene activation mediated by GLIS2 (pathway labelled 2 in the scheme). APC, adenomatous polyposis coli; CK1α, casein kinase 1α; GSK3β, glycogen synthase kinase 3β; LEF, lymphoid enhancer-binding factor; LRP, low-density lipoprotein receptor-related protein.
